Pathway figure: Estrogen signaling-associated protein–protein interaction subnetworks
Paper: Transcriptomic Responses of Zebrafish Embryos to Environmentally Relevant, Low-Dose (2-Ethylhexyl) Phthalate Exposure at 96–120 hpf. Mariagiovanna Pais, et al. Genes (Basel). 2026 Mar;17(3). PMC13025252, F4
Text mining of the figure suggests these Homo sapiens genes: GRAP2, MAPK12, CYP2W1

Caption: Estrogen signaling-associated protein–protein interaction subnetworks. (A) Estrogen receptor signaling pathway subnetwork. (B) Cellular response to estrogen stimulus subnetwork. Protein–protein interaction networks were generated using the corresponding Gene Ontology (GO) biological process terms as entry points. Edges indicate STRING interactions (combined score ≥ 0.4), and node colors denote GO biological process annotations
